Regulon: LexA regulon
Species: Haemophilus somnus 2336
Database: RegPrecise 3
Biological process: SOS response
Effector: DNA damage
Regulator family: LexA
Regulator locus tag: HSM_0711
Regulog: LexA - Pasteurellales
Regulator type: Transcription factor
Regulation mode: repressor
Size: 10 genes in 8 operons
Method: comparative genomics reconstruction; positions are relative to the first gene's start codon

Regulated operons:
Operon uvrA
  Site: AACTGGATATTTGCACAGTT at -97 (score 5.4)
  uvrA (HSM_1049): Excinuclease ABC subunit A
Operon ruvA-ruvB
  Site: AACTGGATATTTATCCAGTT at -65 (score 5.6)
  ruvA (HSM_0142): Holliday junction DNA helicase RuvA
  ruvB (HSM_0143): Holliday junction DNA helicase RuvB
Operon uvrD
  Site: AACTGTATAAAAACACAGTT at -31 (score 6)
  uvrD (HSM_1774): ATP-dependent DNA helicase II
Operon recN
  Sites: TACTGTATATAAAAACATAT at -57 (score 5.6); AATTGTATTTATATACAGTA at -33 (score 5.2)
  recN (HSM_0991): DNA repair protein RecN
Operon impA
  Sites: ATATGTATATAAAAACAGTA at -77 (score 5.5); ACCTGTATAAATAATCAGTT at -51 (score 5.7)
  impA (HSM_1015): SOS-response transcriptional repressors (RecA-mediated autopeptidases)
Operon HSM_1048
  Site: AACTGTGCAAATATCCAGTT at -101 (score 5.4)
  HSM_1048: Single-stranded DNA-binding protein
Operon lexA
  Sites: TTCTGTATATAATATCATAT at -47 (score 4.9); TTCTGTATATAAAAACAGGG at -26 (score 5.4)
  lexA (HSM_0711): SOS-response repressor and protease LexA (EC 3.4.21.88)
Operon recA-recX
  Site: CACTGTATGTGAATACAGTA at -66 (score 5.2)
  recA (HSM_0315): Recombinase A
  recX (HSM_0314): Regulatory protein RecX
